Pathway figure: DEGs involved in the plant–pathogen interaction pathway in grapevine infected with Lasiodiplodia theobromae based on KEGG analysis
Paper: Transcriptional response of grapevine to infection with the fungal pathogen Lasiodiplodia theobromae. Wei Zhang, et al. Sci Rep. 2019;9:5387. PMC6441073, F3
Possible Homo sapiens genes, matched automatically to the figure's text: BAK1, MAP3K1, TRAP1, MAP2K4, KRIT1, BCR, NOS3, RPS2, RPS5, NOS1, SUGT1, HSP90AB1, NOS2, HSP90B1

Caption: DEGs involved in the plant–pathogen interaction pathway in grapevine infected with L. theobromae based on KEGG analysis.
